Enzyme class EC 1.7.5.-: Oxidoreductases > Acting on other nitrogenous compounds as donors > With a quinone or similar compound as acceptor

Members:

- EC 1.7.5.1: nitrate reductase (quinone). nitrate + a quinol = a quinone + nitrite + H2O
- EC 1.7.5.2: nitric oxide reductase (menaquinol). a menaquinol + 2 nitric oxide = nitrous oxide + a menaquinone + H2O
